# Cysteinyldopa
KEGG compound C17935
Also called: 5-S-Cysteinyl-DOPA

## Properties
Formula: C12H16N2O6S
Exact mass: 316.0729
Mol weight: 316.33

## Reactions
Dopaquinone + L-Cysteine <=> Cysteinyldopa (R08848)
Cysteinyldopa <=> Phaeomelanin (R08849)

## Pathways
Tyrosine metabolism (map00350)

## Cross-references
CAS: 19641-92-0
PubChem: 96024156
NIKKAJI: J1.105.655E
